Regulated entity: ZBTB46
Type: protein
Organism: Homo sapiens
Identifier: Q86UZ6
Protein name: Zinc finger and BTB domain-containing protein 46

Curated causal relations that act on it:
1. AR (Androgen receptor) represses the expression of ZBTB46 by transcriptional regulation.
  Evidence (PMID 30962287; Homo sapiens, pancreatic cancer cell): Our study confirmed a novel positive association between ZBTB46 activity and LIF levels in prostate cancer tissues and cells. Under androgen regulation, low levels of ZBTB46 are an essential transcriptional factor for maintaining LIF-STAT3 signaling, while the loss of androgen signaling or inhibition of AR signaling causes LIF-enhanced therapeutic resistance and CRPC characteristics through the upregulation of ZBTB46. We also found that LIF activation drives malignant progression and NE-like reprogramming in prostate cancer by activating STAT3 signaling.